MNXR143215: Mannose inositol P 2 ceramide ceramide 2 24C phospholipase C

Reaction: Mannose inositol P 2 ceramide ceramide 2 24C (yeast specific) + 100 H2O = 100 Ceramide 2 Phytosphingosinen C240 + 100 Mannose inositol P 2
Not balanced or not checked.
Compounds:
- Mannose inositol P 2 ceramide ceramide 2 24C (yeast specific) (MNXM19193; biggM:mip2c224_SC)
- H2O (WATER; mnx:WATER), H2O, charge 0, SMILES [H]O[H]
- Ceramide 2 Phytosphingosinen C240 (MNXM2988; biggM:cer2_24)
- Mannose inositol P 2 (MNXM5816; biggM:man2mi1p__D)

The same reaction in each source database:
- BiGG MIP2C224PLC_SC (Mannose inositol P 2 ceramide ceramide 2 24C phospholipase C): H+ + Ceramide 2  Phytosphingosinen C240  C42H85NO4 + Mannose  inositol P 2 C18H31O22P2 = H2O H2O + 0.01 Mannose  inositol P 2 ceramide  ceramide 2  24C   yeast specific C6000H11500N100O2500P200
